Ortholog: NAC domain-containing protein
KEGG ortholog K28553
Symbol: SNAC-B, NAP

Genes in model organisms:
Arabidopsis thaliana (thale cress): NAM, NAC025, NAP, NAC047, NAC2
Oryza sativa japonica (Japanese rice): 4326293, 4332717, 4338800, NAC010, 4349648, 4351369, 9266867
